Equation: cob(II)yrinate + 2 L-glutamine + 2 ATP + 2 H2O = cob(II)yrinate a,c diamide + 2 L-glutamate + 2 ADP + 2 phosphate + 2 H(+)
Left side:
- cob(II)yrinate [cob(II)yrinate(6−)]: CHEBI:58894; formula C45H52CoN4O14, charge -6; SMILES C/C1=C2/N([Co+])[C@H]([C@H](CC(=O)[O-])[C@@]2(C)CCC(=O)[O-])[C@]2(C)N=C(/C(C)=C3\N=C(/C=C4\N=C1[C@@H](CCC(=O)[O-])C4(C)C)[C@@H](CCC(=O)[O-])[C@]3(C)CC(=O)[O-])[C@@H](CCC(=O)[O-])[C@]2(C)CC(=O)[O-]
- 2 x L-glutamine [L-glutamine zwitterion]: CHEBI:58359; formula C5H10N2O3, charge 0; SMILES NC(=O)CC[C@H]([NH3+])C(=O)[O-]
- 2 x ATP [ATP(4−)]: CHEBI:30616; formula C10H12N5O13P3, charge -4; SMILES Nc1ncnc2c1ncn2[C@@H]1O[C@H](COP(=O)([O-])OP(=O)([O-])OP(=O)([O-])[O-])[C@@H](O)[C@H]1O
- 2 x H2O [water]: CHEBI:15377; formula H2O, charge 0; SMILES O
Right side:
- cob(II)yrinate a,c diamide [cob(II)yrinic acid a,c diamide(4−)]: CHEBI:58537; formula C45H56CoN6O12, charge -4; SMILES CC1=C2N3[C@H]([C@H](CC(=O)[O-])[C@@]2(C)CCC(=O)[O-])[C@]2(C)[N+]4=C(C(C)=C5[N+]6=C(C=C7[N+](=C1[C@@H](CCC(=O)[O-])C7(C)C)[Co-2]364)[C@@H](CCC(=O)[O-])[C@]5(C)CC(N)=O)[C@@H](CCC(=O)[O-])[C@]2(C)CC(N)=O
- 2 x L-glutamate [L-glutamate(1−)]: CHEBI:29985; formula C5H8NO4, charge -1; SMILES [NH3+][C@@H](CCC(=O)[O-])C(=O)[O-]
- 2 x ADP [ADP(3−)]: CHEBI:456216; formula C10H12N5O10P2, charge -3; SMILES Nc1ncnc2c1ncn2[C@@H]1O[C@H](COP(=O)([O-])OP(=O)([O-])[O-])[C@@H](O)[C@H]1O
- 2 x phosphate [hydrogenphosphate]: CHEBI:43474; formula HO4P, charge -2; SMILES O=P([O-])([O-])O
- 2 x H(+) [hydron]: CHEBI:15378; formula H, charge 1; SMILES [H+]
Reaction SMILES (left to right): [H][C@@]12[C@H](CC(=O)[O-])[C@@](C)(CCC(=O)[O-])/C(=C(\C)C3=N/C(=C\C4=N/C(=C(C)\C5=N\[C@]1(C)[C@@](C)(CC(=O)[O-])[C@@H]5CCC(=O)[O-])[C@@](C)(CC(=O)[O-])[C@@H]4CCC(=O)[O-])C(C)(C)[C@@H]3CCC(=O)[O-])N2[Co+].NC(=O)CC[C@H]([NH3+])C(=O)[O-].NC(=O)CC[C@H]([NH3+])C(=O)[O-].NC1=NC=NC2=C1N=CN2[C@@H]1O[C@H](COP(=O)([O-])OP(=O)([O-])OP(=O)([O-])[O-])[C@@H](O)[C@H]1O.NC1=NC=NC2=C1N=CN2[C@@H]1O[C@H](COP(=O)([O-])OP(=O)([O-])OP(=O)([O-])[O-])[C@@H](O)[C@H]1O.[H]O[H].[H]O[H]>>C/C1=C2/N3[C@H]([C@H](CC(=O)[O-])[C@@]2(C)CCC(=O)[O-])[C@]2(C)/[N+]4=C(C(/C)=C5\[N+]6=C(/C=C7\[N+](=C1[C@@H](CCC(=O)[O-])C7(C)C)[Co-2]364)[C@@H](CCC(=O)[O-])[C@]5(C)CC(N)=O)\[C@@H](CCC(=O)[O-])[C@]2(C)CC(N)=O.[NH3+][C@@H](CCC(=O)[O-])C(=O)[O-].[NH3+][C@@H](CCC(=O)[O-])C(=O)[O-].NC1=NC=NC2=C1N=CN2[C@@H]1O[C@H](COP(=O)([O-])OP(=O)([O-])[O-])[C@@H](O)[C@H]1O.NC1=NC=NC2=C1N=CN2[C@@H]1O[C@H](COP(=O)([O-])OP(=O)([O-])[O-])[C@@H](O)[C@H]1O.O=P([O-])([O-])O.O=P([O-])([O-])O.[H+].[H+]
Status: approved, chemically balanced.

Enzymes curated in Swiss-Prot (42 proteins, 42 organisms):
- Salmonella typhimurium (strain LT2 / SGSC1412 / ATCC 700720): cbiA (P29946; experimental; PMID:15311923)
- Archaeoglobus fulgidus (strain ATCC 49558 / DSM 4304 / JCM 9628 / NBRC 100126 / VC-16): cbiA (O28054; by sequence model)
- Caldanaerobacter subterraneus subsp. tengcongensis (strain DSM 15242 / JCM 11007 / NBRC 100824 / MB4) (Thermoanaerobacter tengcongensis): cbiA (Q8RCP4; by sequence model)
- Clostridium acetobutylicum (strain ATCC 824 / DSM 792 / JCM 1419 / IAM 19013 / LMG 5710 / NBRC 13948 / NRRL B-527 / VKM B-1787 / 2291 / W): cbiA (Q97JB1; by sequence model)
- Clostridium tetani (strain Massachusetts / E88): cbiA (Q897K3; by sequence model)
- Dehalococcoides mccartyi (strain ATCC BAA-2266 / KCTC 15142 / 195) (Dehalococcoides ethenogenes (strain 195)): cbiA (Q3ZA71; by similarity)
- Dehalococcoides mccartyi (strain CBDB1): cbiA (Q3ZWJ9; by similarity)
- Fusobacterium nucleatum subsp. nucleatum (strain ATCC 25586 / DSM 15643 / BCRC 10681 / CIP 101130 / JCM 8532 / KCTC 2640 / LMG 13131 / VPI 4355): cbiA (Q8R659; by sequence model)
- Gloeobacter violaceus (strain ATCC 29082 / PCC 7421): cbiA (Q7NF32; by sequence model)
- Halalkalibacterium halodurans (strain ATCC BAA-125 / DSM 18197 / FERM 7344 / JCM 9153 / C-125) (Bacillus halodurans): cbiA (Q9KBM8; by sequence model)
- Haloarcula marismortui (strain ATCC 43049 / DSM 3752 / JCM 8966 / VKM B-1809) (Halobacterium marismortui): cbiA (Q5V341; by sequence model)
- Halobacterium salinarum (strain ATCC 700922 / JCM 11081 / NRC-1) (Halobacterium halobium): cbiA (Q9HPL7; by sequence model)
- Herminiimonas arsenicoxydans: cbiA (A4G3R1; by sequence model)
- Leptospira interrogans serogroup Icterohaemorrhagiae serovar Lai (strain 56601): cbiA (Q8EXQ4; by sequence model)
- Leptospira interrogans serogroup Icterohaemorrhagiae serovar copenhageni (strain Fiocruz L1-130): cbiA (Q75FQ8; by sequence model)
- Limosilactobacillus reuteri (strain DSM 20016) (Lactobacillus reuteri): cbiA (A5VM87; by sequence model)
- Limosilactobacillus reuteri subsp. reuteri (strain JCM 1112) (Lactobacillus reuteri): cbiA (B2G9J4; by sequence model)
- Listeria innocua serovar 6a (strain ATCC BAA-680 / CLIP 11262): cbiA (Q92CL7; by sequence model)
- Listeria monocytogenes serotype 4b (strain F2365): cbiA (Q720N8; by sequence model)
- Listeria monocytogenes serovar 1/2a (strain ATCC BAA-679 / EGD-e): cbiA (Q8Y7T0; by sequence model)
- Magnetococcus marinus (strain ATCC BAA-1437 / JCM 17883 / MC-1): cbiA (A0L8B9; by sequence model)
- Methanobrevibacter smithii (strain ATCC 35061 / DSM 861 / OCM 144 / PS): cbiA (A5UMJ2; by sequence model)
- Methanocaldococcus jannaschii (strain ATCC 43067 / DSM 2661 / JAL-1 / JCM 10045 / NBRC 100440) (Methanococcus jannaschii): cbiA (Q58816; by sequence model)
- Methanococcus maripaludis (strain C5 / ATCC BAA-1333): cbiA (A4FW46; by sequence model)
- Methanococcus maripaludis (strain C7 / ATCC BAA-1331): cbiA (A6VH63; by sequence model)
- Methanococcus vannielii (strain ATCC 35089 / DSM 1224 / JCM 13029 / OCM 148 / SB): cbiA (A6UQC1; by sequence model)
- Methanosarcina acetivorans (strain ATCC 35395 / DSM 2834 / JCM 12185 / C2A): cbiA (Q8TK00; by sequence model)
- Methanosarcina barkeri (strain Fusaro / DSM 804): cbiA (Q46FL0; by sequence model)
- Methanosphaera stadtmanae (strain ATCC 43021 / DSM 3091 / JCM 11832 / MCB-3): cbiA (Q2NHQ3; by sequence model)
- Methanothermobacter thermautotrophicus (strain ATCC 29096 / DSM 1053 / JCM 10044 / NBRC 100330 / Delta H) (Methanobacterium thermoautotrophicum): cbiA (O27509; by sequence model)
- Pelobacter propionicus (strain DSM 2379 / NBRC 103807 / OttBd1): cbiA (A1AT17; by sequence model)
- Picrophilus torridus (strain ATCC 700027 / DSM 9790 / JCM 10055 / NBRC 100828 / KAW 2/3): cbiA (Q6L2V8; by sequence model)
- Priestia megaterium (Bacillus megaterium): cbiA (O87698; by sequence model)
- Saccharolobus solfataricus (strain ATCC 35092 / DSM 1617 / JCM 11322 / P2) (Sulfolobus solfataricus): cbiA (Q980B1; by sequence model)
- Streptococcus sanguinis (strain SK36): cbiA (A3CL56; by sequence model)
- Sulfolobus acidocaldarius (strain ATCC 33909 / DSM 639 / JCM 8929 / NBRC 15157 / NCIMB 11770): cbiA (Q4JAI7; by sequence model)
- Sulfurisphaera tokodaii (strain DSM 16993 / JCM 10545 / NBRC 100140 / 7) (Sulfolobus tokodaii): cbiA (Q975N0; by sequence model)
- Synechococcus sp. (strain ATCC 27144 / PCC 6301 / SAUG 1402/1) (Anacystis nidulans): cbiA (Q5MZU1; by sequence model)
- Synechocystis sp. (strain ATCC 27184 / PCC 6803 / Kazusa): cbiA (P73002; by sequence model)
- Syntrophotalea carbinolica (strain DSM 2380 / NBRC 103641 / GraBd1) (Pelobacter carbinolicus): cbiA (Q3A7A3; by sequence model)
- Thermoplasma acidophilum (strain ATCC 25905 / DSM 1728 / JCM 9062 / NBRC 15155 / AMRC-C165): cbiA (Q9HIX6; by sequence model)
- Thermoplasma volcanium (strain ATCC 51530 / DSM 4299 / JCM 9571 / NBRC 15438 / GSS1): cbiA (Q97BP4; by sequence model)

Literature: PMID:15311923

Enzyme classification: EC 6.3.5.11, cobyrinate a,c-diamide synthase (glutamine-hydrolyzing)
Gene Ontology function: GO:0042242 cobyrinic acid a,c-diamide synthase activity
Cross-references: MetaCyc RXN-8769; KEGG R05815
Comment: Multi-step reaction: RHEA:34547 and RHEA:34551
Rhea entry RHEA:26289.
